Protein: TXN (thioredoxin)
Species: Homo sapiens
Database: PhosphoSitePlus regulatory sites
Protein type: Nuclear receptor co-regulator
UniProt: P10599

Modified sites with a known effect (2):
- T76 phosphorylation: CEVKCMPtFQFFKKG | domain Thioredoxin | function: protein degradation; ubiquitination; enzymatic activity, inhibited | process: apoptosis, inhibited; transcription, inhibited; signaling pathway regulation | note: MPK38-mediated signaling through TGF-B, ASK1 and p53 | PMID 23747528
- T100 phosphorylation: NKEKLEAtINELV__ | domain Thioredoxin | function: intracellular localization | process: apoptosis, altered | PMID 20619274
